A lipid-related gene of Saccharomyces cerevisiae S288c (LIPID MAPS Proteome Database).

Function: General amino acid permease with broad substrate specificity. Can also transport carnitine. {ECO:0000269 PubMed:10545096, ECO:0000269 PubMed:12132580}.
Similarity: Belongs to the amino acid-polyamine-organocation (APC) superfamily. YAT (TC 2.A.3.10) family. {ECO:0000305}.
Subcellular Location: Membrane; Multi-pass membrane protein.
GO function: amino acid transmembrane transporter activity (IEA)
GO process: positive regulation of (R)-carnitine transmembrane transport (IMP); positive regulation of polyamine transmembrane transport (IMP)
GO component: endoplasmic reticulum membrane (IDA); fungal-type vacuole membrane (IDA); integral component of plasma membrane (IDA)
Domains: Amino acid permease, conserved site; Amino acid permease/ SLC12A domain; Amino acid/polyamine transporter I

Name of this entry: AGP2, Agp2p (Saccharomyces cerevisiae S288c).